4-(5-benzo(1,3)dioxol-5-yl-4-pyridin-2-yl-1H-imidazol-2-yl)benzamide (part 19 of 119)
Homo sapiens, Comparative Toxicogenomics Database, MeSH C459179

- [NOG protein co-treated with Vorinostat co-treated with dorsomorphin co-treated with 4-(5-benzo(1,3)dioxol-5-yl-4-pyridin-2-yl-1H-imidazol-2-yl)benzamide] results in increased expression of CHRM3 mRNA (PMID 27188386)
- [NOG protein co-treated with belinostat co-treated with dorsomorphin co-treated with 4-(5-benzo(1,3)dioxol-5-yl-4-pyridin-2-yl-1H-imidazol-2-yl)benzamide] results in increased expression of CHRNA3 mRNA (PMID 27188386)
- [NOG protein co-treated with entinostat co-treated with dorsomorphin co-treated with 4-(5-benzo(1,3)dioxol-5-yl-4-pyridin-2-yl-1H-imidazol-2-yl)benzamide] results in increased expression of CHRNA3 mRNA (PMID 27188386)
- [NOG protein co-treated with Panobinostat co-treated with dorsomorphin co-treated with 4-(5-benzo(1,3)dioxol-5-yl-4-pyridin-2-yl-1H-imidazol-2-yl)benzamide] results in increased expression of CHRNA3 mRNA (PMID 27188386)
- [NOG protein co-treated with Phenylmercuric Acetate co-treated with dorsomorphin co-treated with 4-(5-benzo(1,3)dioxol-5-yl-4-pyridin-2-yl-1H-imidazol-2-yl)benzamide] results in decreased expression of CHRNA3 mRNA (PMID 27188386)
- [NOG protein co-treated with Valproic Acid co-treated with dorsomorphin co-treated with 4-(5-benzo(1,3)dioxol-5-yl-4-pyridin-2-yl-1H-imidazol-2-yl)benzamide] results in increased expression of CHRNA3 mRNA (PMID 27188386)
- [NOG protein co-treated with Phenylmercuric Acetate co-treated with dorsomorphin co-treated with 4-(5-benzo(1,3)dioxol-5-yl-4-pyridin-2-yl-1H-imidazol-2-yl)benzamide] results in decreased expression of CHRNA5 mRNA (PMID 27188386)
- [NOG protein co-treated with trichostatin A co-treated with dorsomorphin co-treated with 4-(5-benzo(1,3)dioxol-5-yl-4-pyridin-2-yl-1H-imidazol-2-yl)benzamide] results in decreased expression of CHRNA5 mRNA (PMID 27188386)
- [NOG protein co-treated with entinostat co-treated with dorsomorphin co-treated with 4-(5-benzo(1,3)dioxol-5-yl-4-pyridin-2-yl-1H-imidazol-2-yl)benzamide] results in increased expression of CHRNB4 mRNA (PMID 27188386)
- [NOG protein co-treated with entinostat co-treated with dorsomorphin co-treated with 4-(5-benzo(1,3)dioxol-5-yl-4-pyridin-2-yl-1H-imidazol-2-yl)benzamide] results in increased expression of CHST15 mRNA (PMID 27188386)
- [NOG protein co-treated with Panobinostat co-treated with dorsomorphin co-treated with 4-(5-benzo(1,3)dioxol-5-yl-4-pyridin-2-yl-1H-imidazol-2-yl)benzamide] results in increased expression of CHST15 mRNA (PMID 27188386)
- [NOG protein co-treated with Phenylmercuric Acetate co-treated with dorsomorphin co-treated with 4-(5-benzo(1,3)dioxol-5-yl-4-pyridin-2-yl-1H-imidazol-2-yl)benzamide] results in increased expression of CHST15 mRNA (PMID 27188386)
- [NOG protein co-treated with trichostatin A co-treated with dorsomorphin co-treated with 4-(5-benzo(1,3)dioxol-5-yl-4-pyridin-2-yl-1H-imidazol-2-yl)benzamide] results in increased expression of CHST15 mRNA (PMID 27188386)
- [NOG protein co-treated with Valproic Acid co-treated with dorsomorphin co-treated with 4-(5-benzo(1,3)dioxol-5-yl-4-pyridin-2-yl-1H-imidazol-2-yl)benzamide] results in increased expression of CHST15 mRNA (PMID 27188386)
- [NOG protein co-treated with Valproic Acid co-treated with dorsomorphin co-treated with 4-(5-benzo(1,3)dioxol-5-yl-4-pyridin-2-yl-1H-imidazol-2-yl)benzamide] results in increased expression of CHST2 mRNA (PMID 27188386)
- [NOG protein co-treated with entinostat co-treated with dorsomorphin co-treated with 4-(5-benzo(1,3)dioxol-5-yl-4-pyridin-2-yl-1H-imidazol-2-yl)benzamide] results in increased expression of CHST4 mRNA (PMID 27188386)
- [NOG protein co-treated with Panobinostat co-treated with dorsomorphin co-treated with 4-(5-benzo(1,3)dioxol-5-yl-4-pyridin-2-yl-1H-imidazol-2-yl)benzamide] results in increased expression of CHST4 mRNA (PMID 27188386)
- [NOG protein co-treated with Phenylmercuric Acetate co-treated with dorsomorphin co-treated with 4-(5-benzo(1,3)dioxol-5-yl-4-pyridin-2-yl-1H-imidazol-2-yl)benzamide] results in decreased expression of CHST6 mRNA (PMID 27188386)
- [NOG protein co-treated with Valproic Acid co-treated with dorsomorphin co-treated with 4-(5-benzo(1,3)dioxol-5-yl-4-pyridin-2-yl-1H-imidazol-2-yl)benzamide] results in increased expression of CHST6 mRNA (PMID 27188386)
- [NOG protein co-treated with entinostat co-treated with dorsomorphin co-treated with 4-(5-benzo(1,3)dioxol-5-yl-4-pyridin-2-yl-1H-imidazol-2-yl)benzamide] results in increased expression of CHST9 mRNA (PMID 27188386)
- [NOG protein co-treated with Phenylmercuric Acetate co-treated with dorsomorphin co-treated with 4-(5-benzo(1,3)dioxol-5-yl-4-pyridin-2-yl-1H-imidazol-2-yl)benzamide] results in increased expression of CHST9 mRNA (PMID 27188386)
- [NOG protein co-treated with Valproic Acid co-treated with dorsomorphin co-treated with 4-(5-benzo(1,3)dioxol-5-yl-4-pyridin-2-yl-1H-imidazol-2-yl)benzamide] results in increased expression of CHST9 mRNA (PMID 27188386)
- [NOG protein co-treated with Vorinostat co-treated with dorsomorphin co-treated with 4-(5-benzo(1,3)dioxol-5-yl-4-pyridin-2-yl-1H-imidazol-2-yl)benzamide] results in increased expression of CHST9 mRNA (PMID 27188386)
- [NOG protein co-treated with Panobinostat co-treated with dorsomorphin co-treated with 4-(5-benzo(1,3)dioxol-5-yl-4-pyridin-2-yl-1H-imidazol-2-yl)benzamide] results in increased expression of CHSY1 mRNA (PMID 27188386)
- [NOG protein co-treated with trichostatin A co-treated with dorsomorphin co-treated with 4-(5-benzo(1,3)dioxol-5-yl-4-pyridin-2-yl-1H-imidazol-2-yl)benzamide] results in increased expression of CHSY1 mRNA (PMID 27188386)
- [NOG protein co-treated with Valproic Acid co-treated with dorsomorphin co-treated with 4-(5-benzo(1,3)dioxol-5-yl-4-pyridin-2-yl-1H-imidazol-2-yl)benzamide] results in increased expression of CHSY1 mRNA (PMID 27188386)
- [NOG protein co-treated with Valproic Acid co-treated with dorsomorphin co-treated with 4-(5-benzo(1,3)dioxol-5-yl-4-pyridin-2-yl-1H-imidazol-2-yl)benzamide] results in increased expression of CHSY3 mRNA (PMID 27188386)
- [LDN 193189 co-treated with 4-(5-benzo(1,3)dioxol-5-yl-4-pyridin-2-yl-1H-imidazol-2-yl)benzamide co-treated with FGF2 protein] results in decreased expression of CHTOP protein (PMID 37664457)
- [NOG protein co-treated with Valproic Acid co-treated with dorsomorphin co-treated with 4-(5-benzo(1,3)dioxol-5-yl-4-pyridin-2-yl-1H-imidazol-2-yl)benzamide] results in decreased expression of CIART mRNA (PMID 27188386)
- [NOG protein co-treated with p-Chloromercuribenzoic Acid co-treated with dorsomorphin co-treated with 4-(5-benzo(1,3)dioxol-5-yl-4-pyridin-2-yl-1H-imidazol-2-yl)benzamide] results in decreased expression of CIB1 mRNA (PMID 27188386)
- [NOG protein co-treated with Valproic Acid co-treated with dorsomorphin co-treated with 4-(5-benzo(1,3)dioxol-5-yl-4-pyridin-2-yl-1H-imidazol-2-yl)benzamide] results in increased expression of CIB1 mRNA (PMID 27188386)
- [LDN 193189 co-treated with 4-(5-benzo(1,3)dioxol-5-yl-4-pyridin-2-yl-1H-imidazol-2-yl)benzamide co-treated with EGF protein co-treated with FGF2 protein] results in increased expression of CIDEC mRNA (PMID 34480604)
- [NOG protein co-treated with Phenylmercuric Acetate co-treated with dorsomorphin co-treated with 4-(5-benzo(1,3)dioxol-5-yl-4-pyridin-2-yl-1H-imidazol-2-yl)benzamide] results in decreased expression of CILP2 mRNA (PMID 27188386)
- [NOG protein co-treated with mercuric bromide co-treated with dorsomorphin co-treated with 4-(5-benzo(1,3)dioxol-5-yl-4-pyridin-2-yl-1H-imidazol-2-yl)benzamide] results in decreased expression of CIMAP1B mRNA (PMID 27188386)
- [NOG protein co-treated with p-Chloromercuribenzoic Acid co-treated with dorsomorphin co-treated with 4-(5-benzo(1,3)dioxol-5-yl-4-pyridin-2-yl-1H-imidazol-2-yl)benzamide] results in decreased expression of CIMAP1B mRNA (PMID 27188386)
- [NOG protein co-treated with Phenylmercuric Acetate co-treated with dorsomorphin co-treated with 4-(5-benzo(1,3)dioxol-5-yl-4-pyridin-2-yl-1H-imidazol-2-yl)benzamide] results in decreased expression of CIMAP1B mRNA (PMID 27188386)
- [NOG protein co-treated with belinostat co-treated with dorsomorphin co-treated with 4-(5-benzo(1,3)dioxol-5-yl-4-pyridin-2-yl-1H-imidazol-2-yl)benzamide] results in increased expression of CIMAP3 mRNA (PMID 27188386)
- [NOG protein co-treated with entinostat co-treated with dorsomorphin co-treated with 4-(5-benzo(1,3)dioxol-5-yl-4-pyridin-2-yl-1H-imidazol-2-yl)benzamide] results in increased expression of CIMAP3 mRNA (PMID 27188386)
- [NOG protein co-treated with mercuric bromide co-treated with dorsomorphin co-treated with 4-(5-benzo(1,3)dioxol-5-yl-4-pyridin-2-yl-1H-imidazol-2-yl)benzamide] results in increased expression of CIMAP3 mRNA (PMID 27188386)
- [NOG protein co-treated with Panobinostat co-treated with dorsomorphin co-treated with 4-(5-benzo(1,3)dioxol-5-yl-4-pyridin-2-yl-1H-imidazol-2-yl)benzamide] results in increased expression of CIMAP3 mRNA (PMID 27188386)
- [NOG protein co-treated with Phenylmercuric Acetate co-treated with dorsomorphin co-treated with 4-(5-benzo(1,3)dioxol-5-yl-4-pyridin-2-yl-1H-imidazol-2-yl)benzamide] results in increased expression of CIMAP3 mRNA (PMID 27188386)
- [NOG protein co-treated with Valproic Acid co-treated with dorsomorphin co-treated with 4-(5-benzo(1,3)dioxol-5-yl-4-pyridin-2-yl-1H-imidazol-2-yl)benzamide] results in increased expression of CIMAP3 mRNA (PMID 27188386)
- [NOG protein co-treated with Vorinostat co-treated with dorsomorphin co-treated with 4-(5-benzo(1,3)dioxol-5-yl-4-pyridin-2-yl-1H-imidazol-2-yl)benzamide] results in increased expression of CIMAP3 mRNA (PMID 27188386)
- [NOG protein co-treated with Valproic Acid co-treated with dorsomorphin co-treated with 4-(5-benzo(1,3)dioxol-5-yl-4-pyridin-2-yl-1H-imidazol-2-yl)benzamide] results in decreased expression of CIMIP2B mRNA (PMID 27188386)
- [LDN 193189 co-treated with 4-(5-benzo(1,3)dioxol-5-yl-4-pyridin-2-yl-1H-imidazol-2-yl)benzamide co-treated with FGF2 protein] results in increased expression of CIRBP protein (PMID 37664457)
- [NOG protein co-treated with Valproic Acid co-treated with dorsomorphin co-treated with 4-(5-benzo(1,3)dioxol-5-yl-4-pyridin-2-yl-1H-imidazol-2-yl)benzamide] results in decreased expression of CIRBP mRNA (PMID 27188386)
- [NOG protein co-treated with Valproic Acid co-treated with dorsomorphin co-treated with 4-(5-benzo(1,3)dioxol-5-yl-4-pyridin-2-yl-1H-imidazol-2-yl)benzamide] results in increased expression of CISD1 mRNA (PMID 27188386)
- [NOG protein co-treated with Phenylmercuric Acetate co-treated with dorsomorphin co-treated with 4-(5-benzo(1,3)dioxol-5-yl-4-pyridin-2-yl-1H-imidazol-2-yl)benzamide] results in decreased expression of CIT mRNA (PMID 27188386)
- [NOG protein co-treated with Valproic Acid co-treated with dorsomorphin co-treated with 4-(5-benzo(1,3)dioxol-5-yl-4-pyridin-2-yl-1H-imidazol-2-yl)benzamide] results in decreased expression of CIT mRNA (PMID 27188386)
- [NOG protein co-treated with entinostat co-treated with dorsomorphin co-treated with 4-(5-benzo(1,3)dioxol-5-yl-4-pyridin-2-yl-1H-imidazol-2-yl)benzamide] results in increased expression of CITED2 mRNA (PMID 27188386)
- [NOG protein co-treated with methylmercuric chloride co-treated with dorsomorphin co-treated with 4-(5-benzo(1,3)dioxol-5-yl-4-pyridin-2-yl-1H-imidazol-2-yl)benzamide] results in increased expression of CITED2 mRNA (PMID 27188386)
- [NOG protein co-treated with Panobinostat co-treated with dorsomorphin co-treated with 4-(5-benzo(1,3)dioxol-5-yl-4-pyridin-2-yl-1H-imidazol-2-yl)benzamide] results in increased expression of CITED2 mRNA (PMID 27188386)
- [NOG protein co-treated with Phenylmercuric Acetate co-treated with dorsomorphin co-treated with 4-(5-benzo(1,3)dioxol-5-yl-4-pyridin-2-yl-1H-imidazol-2-yl)benzamide] results in decreased expression of CKAP2 mRNA (PMID 27188386)
- [NOG protein co-treated with Valproic Acid co-treated with dorsomorphin co-treated with 4-(5-benzo(1,3)dioxol-5-yl-4-pyridin-2-yl-1H-imidazol-2-yl)benzamide] results in decreased expression of CKAP2 mRNA (PMID 27188386)
- [LDN 193189 co-treated with 4-(5-benzo(1,3)dioxol-5-yl-4-pyridin-2-yl-1H-imidazol-2-yl)benzamide co-treated with FGF2 protein] results in increased expression of CKAP4 protein (PMID 37664457)
- [NOG protein co-treated with trichostatin A co-treated with dorsomorphin co-treated with 4-(5-benzo(1,3)dioxol-5-yl-4-pyridin-2-yl-1H-imidazol-2-yl)benzamide] results in decreased expression of CKB mRNA (PMID 27188386)
- [NOG protein co-treated with Phenylmercuric Acetate co-treated with dorsomorphin co-treated with 4-(5-benzo(1,3)dioxol-5-yl-4-pyridin-2-yl-1H-imidazol-2-yl)benzamide] results in decreased expression of CKMT2-AS1 mRNA (PMID 27188386)
- [LDN 193189 co-treated with 4-(5-benzo(1,3)dioxol-5-yl-4-pyridin-2-yl-1H-imidazol-2-yl)benzamide co-treated with FGF2 protein] results in increased expression of CLASP1 protein (PMID 37664457)
- [NOG protein co-treated with Phenylmercuric Acetate co-treated with dorsomorphin co-treated with 4-(5-benzo(1,3)dioxol-5-yl-4-pyridin-2-yl-1H-imidazol-2-yl)benzamide] results in decreased expression of CLASP2 mRNA (PMID 27188386)
- [NOG protein co-treated with trichostatin A co-treated with dorsomorphin co-treated with 4-(5-benzo(1,3)dioxol-5-yl-4-pyridin-2-yl-1H-imidazol-2-yl)benzamide] results in increased expression of CLASP2 mRNA (PMID 27188386)
- [NOG protein co-treated with trichostatin A co-treated with dorsomorphin co-treated with 4-(5-benzo(1,3)dioxol-5-yl-4-pyridin-2-yl-1H-imidazol-2-yl)benzamide] results in decreased expression of CLCN3 mRNA (PMID 27188386)
- [NOG protein co-treated with trichostatin A co-treated with dorsomorphin co-treated with 4-(5-benzo(1,3)dioxol-5-yl-4-pyridin-2-yl-1H-imidazol-2-yl)benzamide] results in increased expression of CLCN5 mRNA (PMID 27188386)
- [NOG protein co-treated with Valproic Acid co-treated with dorsomorphin co-treated with 4-(5-benzo(1,3)dioxol-5-yl-4-pyridin-2-yl-1H-imidazol-2-yl)benzamide] results in increased expression of CLCN5 mRNA (PMID 27188386)
- [NOG protein co-treated with Vorinostat co-treated with dorsomorphin co-treated with 4-(5-benzo(1,3)dioxol-5-yl-4-pyridin-2-yl-1H-imidazol-2-yl)benzamide] results in increased expression of CLCN5 mRNA (PMID 27188386)
- [NOG protein co-treated with Phenylmercuric Acetate co-treated with dorsomorphin co-treated with 4-(5-benzo(1,3)dioxol-5-yl-4-pyridin-2-yl-1H-imidazol-2-yl)benzamide] results in increased expression of CLDN1 mRNA (PMID 27188386)
- [NOG protein co-treated with Valproic Acid co-treated with dorsomorphin co-treated with 4-(5-benzo(1,3)dioxol-5-yl-4-pyridin-2-yl-1H-imidazol-2-yl)benzamide] results in increased expression of CLDN10 mRNA (PMID 27188386)
- [NOG protein co-treated with mercuric bromide co-treated with dorsomorphin co-treated with 4-(5-benzo(1,3)dioxol-5-yl-4-pyridin-2-yl-1H-imidazol-2-yl)benzamide] results in increased expression of CLDN11 mRNA (PMID 27188386)
- [NOG protein co-treated with Phenylmercuric Acetate co-treated with dorsomorphin co-treated with 4-(5-benzo(1,3)dioxol-5-yl-4-pyridin-2-yl-1H-imidazol-2-yl)benzamide] results in increased expression of CLDN11 mRNA (PMID 27188386)
- [NOG protein co-treated with Valproic Acid co-treated with dorsomorphin co-treated with 4-(5-benzo(1,3)dioxol-5-yl-4-pyridin-2-yl-1H-imidazol-2-yl)benzamide] results in increased expression of CLDN11 mRNA (PMID 27188386)
- [NOG protein co-treated with mercuric bromide co-treated with dorsomorphin co-treated with 4-(5-benzo(1,3)dioxol-5-yl-4-pyridin-2-yl-1H-imidazol-2-yl)benzamide] results in increased expression of CLDN18 mRNA (PMID 27188386)
- [NOG protein co-treated with Phenylmercuric Acetate co-treated with dorsomorphin co-treated with 4-(5-benzo(1,3)dioxol-5-yl-4-pyridin-2-yl-1H-imidazol-2-yl)benzamide] results in increased expression of CLDN18 mRNA (PMID 27188386)
- [NOG protein co-treated with entinostat co-treated with dorsomorphin co-treated with 4-(5-benzo(1,3)dioxol-5-yl-4-pyridin-2-yl-1H-imidazol-2-yl)benzamide] results in increased expression of CLDN23 mRNA (PMID 27188386)
- [NOG protein co-treated with Panobinostat co-treated with dorsomorphin co-treated with 4-(5-benzo(1,3)dioxol-5-yl-4-pyridin-2-yl-1H-imidazol-2-yl)benzamide] results in increased expression of CLDN23 mRNA (PMID 27188386)
- [NOG protein co-treated with Phenylmercuric Acetate co-treated with dorsomorphin co-treated with 4-(5-benzo(1,3)dioxol-5-yl-4-pyridin-2-yl-1H-imidazol-2-yl)benzamide] results in increased expression of CLDN23 mRNA (PMID 27188386)
- [NOG protein co-treated with trichostatin A co-treated with dorsomorphin co-treated with 4-(5-benzo(1,3)dioxol-5-yl-4-pyridin-2-yl-1H-imidazol-2-yl)benzamide] results in increased expression of CLDN23 mRNA (PMID 27188386)
- [NOG protein co-treated with Valproic Acid co-treated with dorsomorphin co-treated with 4-(5-benzo(1,3)dioxol-5-yl-4-pyridin-2-yl-1H-imidazol-2-yl)benzamide] results in increased expression of CLDN23 mRNA (PMID 27188386)
- [NOG protein co-treated with mercuric bromide co-treated with dorsomorphin co-treated with 4-(5-benzo(1,3)dioxol-5-yl-4-pyridin-2-yl-1H-imidazol-2-yl)benzamide] results in increased expression of CLDN4 mRNA (PMID 27188386)
- [NOG protein co-treated with Panobinostat co-treated with dorsomorphin co-treated with 4-(5-benzo(1,3)dioxol-5-yl-4-pyridin-2-yl-1H-imidazol-2-yl)benzamide] results in increased expression of CLDN4 mRNA (PMID 27188386)
- [NOG protein co-treated with Phenylmercuric Acetate co-treated with dorsomorphin co-treated with 4-(5-benzo(1,3)dioxol-5-yl-4-pyridin-2-yl-1H-imidazol-2-yl)benzamide] results in increased expression of CLDN4 mRNA (PMID 27188386)
- [NOG protein co-treated with trichostatin A co-treated with dorsomorphin co-treated with 4-(5-benzo(1,3)dioxol-5-yl-4-pyridin-2-yl-1H-imidazol-2-yl)benzamide] results in increased expression of CLDN4 mRNA (PMID 27188386)
- [NOG protein co-treated with Valproic Acid co-treated with dorsomorphin co-treated with 4-(5-benzo(1,3)dioxol-5-yl-4-pyridin-2-yl-1H-imidazol-2-yl)benzamide] results in increased expression of CLDN4 mRNA (PMID 27188386)
- [NOG protein co-treated with Vorinostat co-treated with dorsomorphin co-treated with 4-(5-benzo(1,3)dioxol-5-yl-4-pyridin-2-yl-1H-imidazol-2-yl)benzamide] results in increased expression of CLDN4 mRNA (PMID 27188386)
- [NOG protein co-treated with entinostat co-treated with dorsomorphin co-treated with 4-(5-benzo(1,3)dioxol-5-yl-4-pyridin-2-yl-1H-imidazol-2-yl)benzamide] results in increased expression of CLDN6 mRNA (PMID 27188386)
- [NOG protein co-treated with methylmercuric chloride co-treated with dorsomorphin co-treated with 4-(5-benzo(1,3)dioxol-5-yl-4-pyridin-2-yl-1H-imidazol-2-yl)benzamide] results in increased expression of CLDN6 mRNA (PMID 27188386)
- [NOG protein co-treated with Panobinostat co-treated with dorsomorphin co-treated with 4-(5-benzo(1,3)dioxol-5-yl-4-pyridin-2-yl-1H-imidazol-2-yl)benzamide] results in increased expression of CLDN6 mRNA (PMID 27188386)
- [NOG protein co-treated with Phenylmercuric Acetate co-treated with dorsomorphin co-treated with 4-(5-benzo(1,3)dioxol-5-yl-4-pyridin-2-yl-1H-imidazol-2-yl)benzamide] results in increased expression of CLDN6 mRNA (PMID 27188386)
- [NOG protein co-treated with trichostatin A co-treated with dorsomorphin co-treated with 4-(5-benzo(1,3)dioxol-5-yl-4-pyridin-2-yl-1H-imidazol-2-yl)benzamide] results in increased expression of CLDN6 mRNA (PMID 27188386)
- [NOG protein co-treated with Valproic Acid co-treated with dorsomorphin co-treated with 4-(5-benzo(1,3)dioxol-5-yl-4-pyridin-2-yl-1H-imidazol-2-yl)benzamide] results in increased expression of CLDN6 mRNA (PMID 27188386)
- [NOG protein co-treated with belinostat co-treated with dorsomorphin co-treated with 4-(5-benzo(1,3)dioxol-5-yl-4-pyridin-2-yl-1H-imidazol-2-yl)benzamide] results in increased expression of CLDN7 mRNA (PMID 27188386)
- [NOG protein co-treated with entinostat co-treated with dorsomorphin co-treated with 4-(5-benzo(1,3)dioxol-5-yl-4-pyridin-2-yl-1H-imidazol-2-yl)benzamide] results in increased expression of CLDN7 mRNA (PMID 27188386)
- [NOG protein co-treated with mercuric bromide co-treated with dorsomorphin co-treated with 4-(5-benzo(1,3)dioxol-5-yl-4-pyridin-2-yl-1H-imidazol-2-yl)benzamide] results in increased expression of CLDN7 mRNA (PMID 27188386)
- [NOG protein co-treated with Panobinostat co-treated with dorsomorphin co-treated with 4-(5-benzo(1,3)dioxol-5-yl-4-pyridin-2-yl-1H-imidazol-2-yl)benzamide] results in increased expression of CLDN7 mRNA (PMID 27188386)
- [NOG protein co-treated with Phenylmercuric Acetate co-treated with dorsomorphin co-treated with 4-(5-benzo(1,3)dioxol-5-yl-4-pyridin-2-yl-1H-imidazol-2-yl)benzamide] results in increased expression of CLDN7 mRNA (PMID 27188386)
- [NOG protein co-treated with trichostatin A co-treated with dorsomorphin co-treated with 4-(5-benzo(1,3)dioxol-5-yl-4-pyridin-2-yl-1H-imidazol-2-yl)benzamide] results in increased expression of CLDN7 mRNA (PMID 27188386)
- [NOG protein co-treated with Valproic Acid co-treated with dorsomorphin co-treated with 4-(5-benzo(1,3)dioxol-5-yl-4-pyridin-2-yl-1H-imidazol-2-yl)benzamide] results in increased expression of CLDN7 mRNA (PMID 27188386)
- [NOG protein co-treated with Vorinostat co-treated with dorsomorphin co-treated with 4-(5-benzo(1,3)dioxol-5-yl-4-pyridin-2-yl-1H-imidazol-2-yl)benzamide] results in increased expression of CLDN7 mRNA (PMID 27188386)
- [NOG protein co-treated with trichostatin A co-treated with dorsomorphin co-treated with 4-(5-benzo(1,3)dioxol-5-yl-4-pyridin-2-yl-1H-imidazol-2-yl)benzamide] results in increased expression of CLEC11A mRNA (PMID 27188386)
- [NOG protein co-treated with Valproic Acid co-treated with dorsomorphin co-treated with 4-(5-benzo(1,3)dioxol-5-yl-4-pyridin-2-yl-1H-imidazol-2-yl)benzamide] results in increased expression of CLEC11A mRNA (PMID 27188386)
- [NOG protein co-treated with entinostat co-treated with dorsomorphin co-treated with 4-(5-benzo(1,3)dioxol-5-yl-4-pyridin-2-yl-1H-imidazol-2-yl)benzamide] results in decreased expression of CLEC18A mRNA (PMID 27188386)
- [NOG protein co-treated with mercuric bromide co-treated with dorsomorphin co-treated with 4-(5-benzo(1,3)dioxol-5-yl-4-pyridin-2-yl-1H-imidazol-2-yl)benzamide] results in decreased expression of CLEC18A mRNA (PMID 27188386)
- [NOG protein co-treated with Valproic Acid co-treated with dorsomorphin co-treated with 4-(5-benzo(1,3)dioxol-5-yl-4-pyridin-2-yl-1H-imidazol-2-yl)benzamide] results in decreased expression of CLEC18A mRNA (PMID 27188386)
- [NOG protein co-treated with Panobinostat co-treated with dorsomorphin co-treated with 4-(5-benzo(1,3)dioxol-5-yl-4-pyridin-2-yl-1H-imidazol-2-yl)benzamide] results in decreased expression of CLGN mRNA (PMID 27188386)
- [NOG protein co-treated with Phenylmercuric Acetate co-treated with dorsomorphin co-treated with 4-(5-benzo(1,3)dioxol-5-yl-4-pyridin-2-yl-1H-imidazol-2-yl)benzamide] results in decreased expression of CLGN mRNA (PMID 27188386)
- [NOG protein co-treated with trichostatin A co-treated with dorsomorphin co-treated with 4-(5-benzo(1,3)dioxol-5-yl-4-pyridin-2-yl-1H-imidazol-2-yl)benzamide] results in decreased expression of CLGN mRNA (PMID 27188386)
- [NOG protein co-treated with Vorinostat co-treated with dorsomorphin co-treated with 4-(5-benzo(1,3)dioxol-5-yl-4-pyridin-2-yl-1H-imidazol-2-yl)benzamide] results in decreased expression of CLGN mRNA (PMID 27188386)
- [LDN 193189 co-treated with 4-(5-benzo(1,3)dioxol-5-yl-4-pyridin-2-yl-1H-imidazol-2-yl)benzamide co-treated with FGF2 protein] results in increased expression of CLIC1 protein (PMID 37664457)
- [LDN 193189 co-treated with 4-(5-benzo(1,3)dioxol-5-yl-4-pyridin-2-yl-1H-imidazol-2-yl)benzamide co-treated with FGF2 protein] results in decreased expression of CLIC4 protein (PMID 37664457)
- [NOG protein co-treated with entinostat co-treated with dorsomorphin co-treated with 4-(5-benzo(1,3)dioxol-5-yl-4-pyridin-2-yl-1H-imidazol-2-yl)benzamide] results in increased expression of CLIC4 mRNA (PMID 27188386)
- [NOG protein co-treated with Valproic Acid co-treated with dorsomorphin co-treated with 4-(5-benzo(1,3)dioxol-5-yl-4-pyridin-2-yl-1H-imidazol-2-yl)benzamide] results in increased expression of CLIC4 mRNA (PMID 27188386)
- [NOG protein co-treated with Valproic Acid co-treated with dorsomorphin co-treated with 4-(5-benzo(1,3)dioxol-5-yl-4-pyridin-2-yl-1H-imidazol-2-yl)benzamide] results in increased expression of CLIC5 mRNA (PMID 27188386)
- [NOG protein co-treated with entinostat co-treated with dorsomorphin co-treated with 4-(5-benzo(1,3)dioxol-5-yl-4-pyridin-2-yl-1H-imidazol-2-yl)benzamide] results in increased expression of CLIC6 mRNA (PMID 27188386)
- [NOG protein co-treated with methylmercuric chloride co-treated with dorsomorphin co-treated with 4-(5-benzo(1,3)dioxol-5-yl-4-pyridin-2-yl-1H-imidazol-2-yl)benzamide] results in increased expression of CLIC6 mRNA (PMID 27188386)
- [NOG protein co-treated with Panobinostat co-treated with dorsomorphin co-treated with 4-(5-benzo(1,3)dioxol-5-yl-4-pyridin-2-yl-1H-imidazol-2-yl)benzamide] results in increased expression of CLIC6 mRNA (PMID 27188386)
- [NOG protein co-treated with Phenylmercuric Acetate co-treated with dorsomorphin co-treated with 4-(5-benzo(1,3)dioxol-5-yl-4-pyridin-2-yl-1H-imidazol-2-yl)benzamide] results in increased expression of CLIC6 mRNA (PMID 27188386)
- [NOG protein co-treated with trichostatin A co-treated with dorsomorphin co-treated with 4-(5-benzo(1,3)dioxol-5-yl-4-pyridin-2-yl-1H-imidazol-2-yl)benzamide] results in increased expression of CLIC6 mRNA (PMID 27188386)
- [NOG protein co-treated with Valproic Acid co-treated with dorsomorphin co-treated with 4-(5-benzo(1,3)dioxol-5-yl-4-pyridin-2-yl-1H-imidazol-2-yl)benzamide] results in increased expression of CLIC6 mRNA (PMID 27188386)
- [LDN 193189 co-treated with 4-(5-benzo(1,3)dioxol-5-yl-4-pyridin-2-yl-1H-imidazol-2-yl)benzamide co-treated with FGF2 protein] results in decreased expression of CLINT1 protein (PMID 37664457)
- [NOG protein co-treated with trichostatin A co-treated with dorsomorphin co-treated with 4-(5-benzo(1,3)dioxol-5-yl-4-pyridin-2-yl-1H-imidazol-2-yl)benzamide] results in decreased expression of CLIP1 mRNA (PMID 27188386)
- [NOG protein co-treated with Valproic Acid co-treated with dorsomorphin co-treated with 4-(5-benzo(1,3)dioxol-5-yl-4-pyridin-2-yl-1H-imidazol-2-yl)benzamide] results in decreased expression of CLIP1 mRNA (PMID 27188386)
- [NOG protein co-treated with trichostatin A co-treated with dorsomorphin co-treated with 4-(5-benzo(1,3)dioxol-5-yl-4-pyridin-2-yl-1H-imidazol-2-yl)benzamide] results in decreased expression of CLIP3 mRNA (PMID 27188386)
- [NOG protein co-treated with Valproic Acid co-treated with dorsomorphin co-treated with 4-(5-benzo(1,3)dioxol-5-yl-4-pyridin-2-yl-1H-imidazol-2-yl)benzamide] results in decreased expression of CLIP3 mRNA (PMID 27188386)
- [NOG protein co-treated with entinostat co-treated with dorsomorphin co-treated with 4-(5-benzo(1,3)dioxol-5-yl-4-pyridin-2-yl-1H-imidazol-2-yl)benzamide] results in decreased expression of CLIP4 mRNA (PMID 27188386)
- [NOG protein co-treated with Phenylmercuric Acetate co-treated with dorsomorphin co-treated with 4-(5-benzo(1,3)dioxol-5-yl-4-pyridin-2-yl-1H-imidazol-2-yl)benzamide] results in increased expression of CLIP4 mRNA (PMID 27188386)
- [NOG protein co-treated with Phenylmercuric Acetate co-treated with dorsomorphin co-treated with 4-(5-benzo(1,3)dioxol-5-yl-4-pyridin-2-yl-1H-imidazol-2-yl)benzamide] results in decreased expression of CLMN mRNA (PMID 27188386)
- [NOG protein co-treated with p-Chloromercuribenzoic Acid co-treated with dorsomorphin co-treated with 4-(5-benzo(1,3)dioxol-5-yl-4-pyridin-2-yl-1H-imidazol-2-yl)benzamide] results in increased expression of CLN3 mRNA (PMID 27188386)
- [NOG protein co-treated with Phenylmercuric Acetate co-treated with dorsomorphin co-treated with 4-(5-benzo(1,3)dioxol-5-yl-4-pyridin-2-yl-1H-imidazol-2-yl)benzamide] results in increased expression of CLN3 mRNA (PMID 27188386)
- [NOG protein co-treated with Phenylmercuric Acetate co-treated with dorsomorphin co-treated with 4-(5-benzo(1,3)dioxol-5-yl-4-pyridin-2-yl-1H-imidazol-2-yl)benzamide] results in increased expression of CLN5 mRNA (PMID 27188386)
- [NOG protein co-treated with trichostatin A co-treated with dorsomorphin co-treated with 4-(5-benzo(1,3)dioxol-5-yl-4-pyridin-2-yl-1H-imidazol-2-yl)benzamide] results in decreased expression of CLN5 mRNA (PMID 27188386)
- [NOG protein co-treated with mercuric bromide co-treated with dorsomorphin co-treated with 4-(5-benzo(1,3)dioxol-5-yl-4-pyridin-2-yl-1H-imidazol-2-yl)benzamide] results in increased expression of CLN8 mRNA (PMID 27188386)
- [NOG protein co-treated with Phenylmercuric Acetate co-treated with dorsomorphin co-treated with 4-(5-benzo(1,3)dioxol-5-yl-4-pyridin-2-yl-1H-imidazol-2-yl)benzamide] results in increased expression of CLN8 mRNA (PMID 27188386)
- [LDN 193189 co-treated with 4-(5-benzo(1,3)dioxol-5-yl-4-pyridin-2-yl-1H-imidazol-2-yl)benzamide co-treated with FGF2 protein] results in increased expression of CLNS1A protein (PMID 37664457)
- [NOG protein co-treated with entinostat co-treated with dorsomorphin co-treated with 4-(5-benzo(1,3)dioxol-5-yl-4-pyridin-2-yl-1H-imidazol-2-yl)benzamide] results in decreased expression of CLP1 mRNA (PMID 27188386)
- [NOG protein co-treated with Panobinostat co-treated with dorsomorphin co-treated with 4-(5-benzo(1,3)dioxol-5-yl-4-pyridin-2-yl-1H-imidazol-2-yl)benzamide] results in decreased expression of CLP1 mRNA (PMID 27188386)
- [NOG protein co-treated with Phenylmercuric Acetate co-treated with dorsomorphin co-treated with 4-(5-benzo(1,3)dioxol-5-yl-4-pyridin-2-yl-1H-imidazol-2-yl)benzamide] results in decreased expression of CLP1 mRNA (PMID 27188386)
